SRC
Organism: Homo sapiens
Source: UniProt family, subfamily

Members (10):
- BLK, FGR, FRK, FYN, HCK, LCK, LYN, SRC, SRMS, YES1